Organism: Dinoroseobacter shibae (strain DSM 16493 / NCIMB 14021 / DFL 12)

Sub-pathway: N-acetyl-alpha-D-glucosamine 1-phosphate from alpha-D-glucosamine 6-phosphate (route II)
Step 2 of 2: Bifunctional protein GlmU, gene glmU (Dshi_1294), UniProt A8LIS2, EC 2.7.7.23, 2.3.1.157
  alpha-D-glucosamine 1-phosphate + acetyl-CoA = N-acetyl-alpha-D-glucosamine 1-phosphate + CoA + H(+) [RHEA:13725]
  N-acetyl-alpha-D-glucosamine 1-phosphate + UTP + H(+) = UDP-N-acetyl-alpha-D-glucosamine + diphosphate [RHEA:13509]
  Cofactors: Mg(2+)
  Location: Cytoplasm
  Evidence for the pathway: by sequence model

Sub-pathway: UDP-N-acetyl-alpha-D-glucosamine from N-acetyl-alpha-D-glucosamine 1-phosphate
Step 1 of 1: Bifunctional protein GlmU, gene glmU (Dshi_1294), UniProt A8LIS2, EC 2.7.7.23, 2.3.1.157
  alpha-D-glucosamine 1-phosphate + acetyl-CoA = N-acetyl-alpha-D-glucosamine 1-phosphate + CoA + H(+) [RHEA:13725]
  N-acetyl-alpha-D-glucosamine 1-phosphate + UTP + H(+) = UDP-N-acetyl-alpha-D-glucosamine + diphosphate [RHEA:13509]
  Cofactors: Mg(2+)
  Location: Cytoplasm
  Evidence for the pathway: by sequence model

Pathway: UDP-N-acetyl-alpha-D-glucosamine biosynthesis (nucleotide-sugar biosynthesis) in Dinoroseobacter shibae (strain DSM 16493 / NCIMB 14021 / DFL 12).
